An enzyme

## Reaction
* testosterone + NAD+ = androstenedione + NADH + H+

## Reactions in KEGG
* Androsterone + NAD+ <=> 5alpha-Androstane-3,17-dione + NADH + H+ (R02476)
* Androstan-3alpha,17beta-diol + NAD+ <=> Dihydrotestosterone + NADH + H+ (R04330)
* 5alpha-Pregnan-17alpha-ol-3,20-dione + NADH + H+ <=> 5alpha-Pregnane-3alpha,17alpha-diol-20-one + NAD+ (R13216)
* Testosterone + NAD+ <=> Androstenedione + NADH + H+ (R01836)

## Substrates
* testosterone; NAD+

## Products
* androstenedione; NADH; H+

## Pathways
* Steroid hormone biosynthesis (map00140)
* Metabolic pathways (map01100)

This enzyme is 3alpha(17beta)-hydroxysteroid dehydrogenase (NAD+).
EC 1.1.1.239
Class: Oxidoreductases > Acting on the CH-OH group of donors > With NAD+ or NADP+ as acceptor
Systematic name: 3alpha(or 17beta)-hydroxysteroid:NAD+ oxidoreductase
Also called: 3alpha,17beta-hydroxy steroid dehydrogenase; 3alpha(17beta)-HSD; 17-ketoreductase (ambiguous); 17beta-HSD (ambiguous); HSD17B6 (gene name); HSD17B8 (gene name)

## Comment
* Also acts on other 17beta-hydroxysteroids and on the 3alpha-hydroxy group of pregnanes and bile acids. Different from EC 1.1.1.50 3alpha-hydroxysteroid dehydrogenase (Si-specific) or EC 1.1.1.213 3alpha-hydroxysteroid dehydrogenase (Re-specific).

## Orthologs
* 17beta-estradiol 17-dehydrogenase / all-trans-retinol dehydrogenase (NAD+) / 3alpha(17beta)-hydroxysteroid dehydrogenase (NAD+) (HSD17B6, K13369): human HSD17B6
* 17beta-estradiol 17-dehydrogenase / 3alpha(17beta)-hydroxysteroid dehydrogenase (NAD+) / 3-oxoacyl-[acyl-carrier protein] reductase alpha subunit (HSD17B8, K13370): human HSD17B8
* 17beta-estradiol 17-dehydrogenase / 3alpha(17beta)-hydroxysteroid dehydrogenase (NAD+) (HSD17B2, K13368): human HSD17B2

## History
* EC 1.1.1.239 created 1992, modified 2012 (EC 1.1.1.63 created 1965, incorporated 2012)

## References
* SWEAT ML et al. Preparation and characterization of the enzyme which converts testosterone to androstenedione. J Biol Chem 185:75-84 (1950) PMID:15436478
* VILLEE CA and SPENCER JM. Some properties of the pyridine nucleotide-specific 17 beta-hydroxy steroid dehydrogenases of guinea pig liver. J Biol Chem 235:3615-9 (1960) PMID:13781425
* ENDAHL GL et al. Separation of a triphosphopyridine nucleotide-specific from a diphosphopyridine nucleotide-specific 17 beta-hydroxy-(testosterone) dehydrogenase of guinea pig liver. J Biol Chem 235:2792-6 (1960) PMID:13696735
* Ohmura M et al. Demonstration of 3 alpha(17 beta)-hydroxysteroid dehydrogenase distinct from 3 alpha-hydroxysteroid dehydrogenase in hamster liver. Biochem J 266:583-9 (1990) PMID:2317205
